Tretinoin
Poeciliopsis lucida, Comparative Toxicogenomics Database, MeSH D014212

Effects on cell and tissue processes:
- Acetylcysteine inhibits the reaction [[[Atrazine affects cellular response to chemical stimulus] which results in decreased metabolism of Tretinoin] which results in increased abundance of Tretinoin], in Hepatocytes, Cell Line, Tumor, Intracellular Space (PMID 35608517)
- Acetylcysteine inhibits the reaction [[[imidacloprid affects cellular response to chemical stimulus] which results in decreased metabolism of Tretinoin] which results in increased abundance of Tretinoin], in Hepatocytes, Cell Line, Tumor, Intracellular Space (PMID 35608517)
- [Atrazine affects cellular response to chemical stimulus] which affects the metabolism of Tretinoin, in Hepatocytes, Cell Line, Tumor, Intracellular Space (PMID 35608517)
- [[Atrazine affects cellular response to chemical stimulus] which affects the metabolism of Tretinoin] which results in increased abundance of Alitretinoin, in Hepatocytes, Cell Line, Tumor, Intracellular Space (PMID 35608517)
- [Atrazine affects cellular response to chemical stimulus] which results in decreased metabolism of Tretinoin, in Hepatocytes, Cell Line, Tumor, Intracellular Space (PMID 35608517)
- [[Atrazine affects cellular response to chemical stimulus] which results in decreased metabolism of Tretinoin] which results in increased abundance of Tretinoin, in Hepatocytes, Cell Line, Tumor, Intracellular Space (PMID 35608517)
- [Atrazine affects cellular response to chemical stimulus] which results in increased abundance of Tretinoin, in Hepatocytes, Cell Line, Tumor, Intracellular Space (PMID 35608517)
- [imidacloprid affects cellular response to chemical stimulus] which affects the metabolism of Tretinoin, in Hepatocytes, Cell Line, Tumor, Intracellular Space (PMID 35608517)
- [[imidacloprid affects cellular response to chemical stimulus] which affects the metabolism of Tretinoin] which results in increased abundance of Alitretinoin, in Hepatocytes, Cell Line, Tumor, Intracellular Space (PMID 35608517)
- [imidacloprid affects cellular response to chemical stimulus] which results in decreased metabolism of Tretinoin, in Hepatocytes, Cell Line, Tumor, Intracellular Space (PMID 35608517)
- [[imidacloprid affects cellular response to chemical stimulus] which results in decreased metabolism of Tretinoin] which results in increased abundance of Tretinoin, in Hepatocytes, Cell Line, Tumor, Intracellular Space (PMID 35608517)
- [imidacloprid affects cellular response to chemical stimulus] which results in increased abundance of Tretinoin, in Hepatocytes, Cell Line, Tumor, Intracellular Space (PMID 35608517)
- [Ketoconazole affects cellular response to chemical stimulus] which results in decreased metabolism of Tretinoin, in Hepatocytes, Cell Line, Tumor, Intracellular Space (PMID 35608517)
- [[Ketoconazole affects cellular response to chemical stimulus] which results in decreased metabolism of Tretinoin] which results in increased abundance of Tretinoin, in Hepatocytes, Cell Line, Tumor, Intracellular Space (PMID 35608517)
- [Ketoconazole affects cellular response to chemical stimulus] which results in increased abundance of Tretinoin, in Hepatocytes, Cell Line, Tumor, Intracellular Space (PMID 35608517)
- [Thiamethoxam affects cellular response to chemical stimulus] which affects the metabolism of Tretinoin, in Hepatocytes, Cell Line, Tumor, Intracellular Space (PMID 35608517)
- [[Thiamethoxam affects cellular response to chemical stimulus] which affects the metabolism of Tretinoin] which results in increased abundance of Alitretinoin, in Hepatocytes, Cell Line, Tumor, Intracellular Space (PMID 35608517)
- [Thiamethoxam affects cellular response to chemical stimulus] which results in decreased metabolism of Tretinoin, in Hepatocytes, Cell Line, Tumor, Intracellular Space (PMID 35608517)
- [[Thiamethoxam affects cellular response to chemical stimulus] which results in decreased metabolism of Tretinoin] which results in increased abundance of Tretinoin, in Hepatocytes, Cell Line, Tumor, Intracellular Space (PMID 35608517)
- [Thiamethoxam affects cellular response to chemical stimulus] which results in increased abundance of Tretinoin, in Hepatocytes, Cell Line, Tumor, Intracellular Space (PMID 35608517)
